Characterised fungal biosynthetic genes: FR901379 (FunBGCs)

Organism: Coleophoma empetri

Genes, in cluster order
- mcfO (WOZ30802.1; 629 aa, +): isopropyl malate synthase McfO

References: PMID 36879280